7-cyano-7-deazaguanine biosynthesis in Rhizorhabdus wittichii (strain DSM 6014 / CCUG 31198 / JCM 15750 / NBRC 105917 / EY 4224 / RW1) (Sphingomonas wittichii)

Class: Purine metabolism

Member: 7-cyano-7-deazaguanine synthase, gene queC (Swit_1404), UniProt A5V652, EC 6.3.4.20
  7-carboxy-7-carbaguanine + NH4(+) + 2 ATP => 7-cyano-7-carbaguanine + 2 AMP + 2 diphosphate + 2 H(+) [RHEA:27982]
  7-carboxy-7-carbaguanine + ATP + H(+) => 7-carboxyadenylyl-7-carbaguanine + diphosphate [RHEA:85175]
  7-carboxyadenylyl-7-carbaguanine + NH4(+) => 7-amido-7-carbaguanine + AMP + 2 H(+) [RHEA:85179]
  7-amido-7-carbaguanine + ATP => 7-iminomethyladenylyl-7-carbaguanine + diphosphate [RHEA:85183]
  7-iminomethyladenylyl-7-carbaguanine => 7-cyano-7-carbaguanine + AMP + H(+) [RHEA:85187]
  Cofactors: Zn(2+)
  Evidence for the pathway: by sequence model
